formic acid
Mus musculus, Comparative Toxicogenomics Database, MeSH C030544

Interactions in context:
- LEPR affects the abundance of formic acid (PMID 20567778)
- formic acid inhibits the reaction [Lipopolysaccharides results in increased degradation of NFKBIA protein] (PMID 11350798)
- formic acid inhibits the reaction [Asbestos, Crocidolite results in increased secretion of TNF protein] (PMID 10486238)

Effects on cell and tissue processes:
- [Endosulfan affects formate metabolic process] which results in decreased abundance of formic acid, in Testis (PMID 30502743)
- [endosulfan sulfate affects formate metabolic process] which results in decreased abundance of formic acid, in Testis (PMID 30502743)
- [sodium arsenite affects methane metabolic process] which results in increased abundance of formic acid, in Serum (PMID 25367288)
